ADCY7 (Homo sapiens): relations recorded in HumanCyc
The pairs below are inferred automatically from reactions and complexes. Any citations are for those, not for the pair itself.

ADCY7 catalyses a step that follows the step catalysed by ATP5F1A [PMID 12110673]; ATP5F1B [PMID 12110673]; ATP5F1C [PMID 12110673]; ATP5F1D [PMID 12110673]; ATP5F1E [PMID 12110673]; ATP5MC1 [PMID 12110673]; ATP5MC2 [PMID 12110673]; ATP5MC3 [PMID 12110673]; ATP5ME [PMID 12110673]; ATP5MF [PMID 12110673]; ATP5MG [PMID 12110673]; ATP5PB [PMID 12110673]; ATP5PD [PMID 12110673]; ATP5PF [PMID 12110673]; ATP5PO [PMID 12110673]; ATP6V0A1 [PMID 9572882, 9916796, 10888887, 18157129, 18632794, 19113919]; ATP6V0B [PMID 9572882, 9916796, 10888887, 18157129, 18632794, 19113919]; ATP6V0C [PMID 9572882, 9916796, 10888887, 18157129, 18632794, 19113919]; ATP6V0D1 [PMID 9572882, 9916796, 10888887, 18157129, 18632794, 19113919]; ATP6V0E1 [PMID 9572882, 9916796, 10888887, 18157129, 18632794, 19113919]; ATP6V1A [PMID 9572882, 9916796, 10888887, 18157129, 18632794, 19113919]; ATP6V1B2 [PMID 9572882, 9916796, 10888887, 18157129, 18632794, 19113919]; ATP6V1C1 [PMID 9572882, 9916796, 10888887, 18157129, 18632794, 19113919]; ATP6V1D [PMID 9572882, 9916796, 10888887, 18157129, 18632794, 19113919]; ATP6V1E1 [PMID 9572882, 9916796, 10888887, 18157129, 18632794, 19113919].
ADCY7 catalyses a step that follows the step catalysed by ATP6V1F [PMID 9572882, 9916796, 10888887, 18157129, 18632794, 19113919]; ATP6V1G1 [PMID 9572882, 9916796, 10888887, 18157129, 18632794, 19113919]; ATP6V1H [PMID 9572882, 9916796, 10888887, 18157129, 18632794, 19113919]; ATPAF1 [PMID 12110673]; ATPAF2 [PMID 12110673]; MT-ATP6 [PMID 12110673]; MT-ATP8 [PMID 12110673]; NUDT10 [PMID 12121577]; NUDT11 [PMID 12121577]; NUDT5 [PMID 27257257]; PKLR [PMID 1427768, 1677768, 1896471, 2001286, 2040271, 2114169 and 40 more]; PKM [PMID 1427768, 1677768, 1854723, 1896471, 2001286, 2040271 and 41 more]; VDAC1; VDAC2; VDAC3; VPS9D1 [PMID 12110673].
ADCY7 controls consumption of ATP(4-) [PMID 1427768, 1677768, 2001286, 2114169, 3104109, 6328915 and 32 more].
ADCY7 controls production of 3',5'-cyclic AMP(1-) [PMID 1427768, 1677768, 2001286, 2114169, 3104109, 6328915 and 32 more].